Possible Homo sapiens genes, matched automatically to the figure's text: CD40, RELB, RELA

Caption: Schematic of canonical and non-canonical NFκB activation in B cell. TLR and IgM-mediated BCR signaling activate the canonical NFκB pathway (, ). IgD-mediated BCR signaling may activate both the canonical and non-canonical NFκB pathway (, ). CD40 and BAFF activate the canonical and non-canonical NFκB pathways (). The canonical signaling activates NEMO and IKK1/2 containing complex. The activated IKK1/2 phosphorylates members of the IκBs (IκBα, IκBβ, and IκBε here referred as IκBα/β/ε) bound with NFκB, leading to the degradation of IκBα/β/ε. The degradation of IκBα/β/ε releases IκB-bound NFκB, which translocates to the nucleus. The activated IKK1/2 phosphorylates IκB-like molecule p105, and ubiquitin-mediated degradation of p105 generates p50 with the formation of RelA:p50, cRel:p50 and p50:p50 (, , ). RelA:p50 and cRel:p50 dimers are transcriptional activators. p50:p50 dimer may function as a transcriptional inhibitor and are present in naïve mature B cell (). B cell activation by canonical pathway replaces p50:p50 with RelA:p50 and cRel:p50 (, ). The non-canonical signaling stabilizes NIK and subsequent activation of IKK1. The activated IKK1 phosphorylates IκB-like molecule p100 and generates p52. The degradation of RelB-bound p100 generates RelB:p52 dimer, and its nuclear translocation (). The multimeric association of p100 generates IκBδ. IκBδ remains predominantly bound with cRel:p50 and RelA:p50 dimers. The activated IKK1 degrades IκBδ and releases cRel:p50 and RelA:p50 dimers to the nucleus (, ).
Paper: The NFκB signaling system in the generation of B-cell subsets: from germinal center B cells to memory B cells and plasma cells. Koushik Roy, et al. Front Immunol. 2023;14:1185597. PMC10758606, F1
Pathway figure: NFKB signaling system in the generation of B-cell subsets: from germinal center B cells to memory B cells and plasma cells
